A KEGG ortholog group

Functional classification:
KEGG Orthology (KO) > Brite Hierarchies > Protein families: genetic information processing > Spliceosome
Spliceosome > Other splicing related proteins > Spliceosome associated proteins (SAPs) > Other SAPs

The ortholog described above: chloroplastic group IIA intron splicing facilitator CRS1, chloroplastic
KEGG ortholog K27707
Symbol: CRS1

Genes in model organisms:
Arabidopsis thaliana (thale cress): CRS1
Oryza sativa japonica (Japanese rice): 4345375

References:
Asakura Y and Barkan A. Arabidopsis orthologs of maize chloroplast splicing factors promote splicing of orthologous and species-specific group II introns. Plant Physiol 142:1656-63 (2006) PMID:17071648
